# Cibotercept (USAN/INN)
KEGG drug D12999

[Properties]
Formula: C1711H2625N467O532S19
Exact mass: 38833.7402
Mol weight: 38858.24
Type: Peptide
Sequence: GRGEAETREC LYYNANWELE RTNQSGVERC EGEKDKRLHC YASWRNSSGS LEIVKKGCWL DDFNCYDRDT CVATKENPQV YFCCCEGNMC NERFTHLPEA GGPEVTYEPP PTAPTGGGDK THTCPPCPAP ELLGGPSVFL FPPKPKDTLM ISRTPEVTCV VVDVSHEDPE VKFNWYVDGV EVHNAKTKPR EEQYNSTYRV VSVLTVLHQD WLNGKEYKCK VSNKALPAPI EKTISKAKGQ PREPQVYTLP PSRDELTKNQ VSLTCLVKGF YPSDIAVEWE SNGQPENNYK TTPPVLDSDG SFFLYSKLTV DKSRWQQGNV FSCSVMHEAL HNHYTQKSLS LSPG (Disulfide bridge: 10-40, 30-58, 65-84, 71-83, 85-90, 124-124', 127-127', 159-219, 265-323, 10'-40', "30'-58', 65'-84', 71'-83', 85'-90', 159'-219', 265'-323')

[Efficacy]
Ligand trap

[Targets]
ACVR2B

[Pathways of the targets]
Cytokine-cytokine receptor interaction (hsa04060)
TGF-beta signaling pathway (hsa04350)
Signaling pathways regulating pluripotency of stem cells (hsa04550)
Fluid shear stress and atherosclerosis (hsa05418)

[Classification]
Target-based classification of drugs > Protein kinases > Receptor serine/threonine kinases (RSTK) > TGFBR2 family > ACVR2B

[Comment]
Treatment of pulmonary arterial hypertension and bone diseases, including osteoporosis and osteogenesis imperfecta

[Cross-references]
CAS: 2769700-97-0
PubChem: 504099515
